Equation: phylloquinone + reduced [NADPH--hemoprotein reductase] + O2 = omega-hydroxyphylloquinone + oxidized [NADPH--hemoprotein reductase] + H2O + H(+)
Left side:
- phylloquinone: CHEBI:18067; formula C31H46O2, charge 0; SMILES CC1=C(C/C=C(\C)CCC[C@H](C)CCC[C@H](C)CCCC(C)C)C(=O)c2ccccc2C1=O
- reduced [NADPH--hemoprotein reductase]: GENERIC:11964; reactive part FMNH2 (CHEBI:57618)
- O2 [dioxygen]: CHEBI:15379; formula O2, charge 0; SMILES O=O
Right side:
- omega-hydroxyphylloquinone [ω-hydroxyphylloquinone]: CHEBI:78276; formula C31H46O3, charge 0; SMILES CC1=C(C/C=C(\C)CCC[C@H](C)CCC[C@H](C)CCCC(C)CO)C(=O)c2ccccc2C1=O
- oxidized [NADPH--hemoprotein reductase]: GENERIC:11965; reactive part FMN (CHEBI:58210)
- H2O [water]: CHEBI:15377; formula H2O, charge 0; SMILES O
- H(+) [hydron]: CHEBI:15378; formula H, charge 1; SMILES [H+]
Reaction SMILES (left to right): CC1=C(C/C=C(\C)CCC[C@H](C)CCC[C@H](C)CCCC(C)C)C(=O)C2=C(/C=C\C=C/2)C1=O.CC1=C(C)C=C2C(=C1)NC1=C(NC(=O)NC1=O)N2C[C@H](O)[C@H](O)[C@H](O)COP(=O)([O-])[O-].O=O>>CC1=C(C/C=C(\C)CCC[C@H](C)CCC[C@H](C)CCCC(C)CO)C(=O)C2=C(/C=C\C=C/2)C1=O.CC1=C(C)C=C2C(=C1)/N=C1/C(=O)[N-]C(=O)N=C1N2C[C@H](O)[C@H](O)[C@H](O)COP(=O)([O-])[O-].[H]O[H].[H+]
Status: approved, chemically balanced.

Enzymes curated in Swiss-Prot (2 proteins, 1 organisms):
- Homo sapiens (Human): CYP4F2 (P78329; physiological direction left-to-right; experimental; PMID:24138531); CYP4F11 (Q9HBI6; physiological direction left-to-right; experimental; PMID:24138531)

Literature: PMID:24138531

Enzyme classification: EC 1.14.14.78, phylloquinone omega-hydroxylase
Cross-references: KEGG R10728; MetaCyc RXN-15395
Rhea entry RHEA:41516.
